Il-6 signaling pathways in the pathogenesis of epileptogenesis
From insult to hyperexcitability: pharmacological targeting of MyD88 and JAK/STAT3 pathways in epilepsy. Ahmed M. Abdelaziz, et al. Inflammopharmacology. 2026 Apr 13;34(5). PMC13179195, F3

Il-6 signaling pathways in the pathogenesis of epileptogenesis. This diagram details how interleukin-6 (IL-6) acts as a pivotal mediator of the long-term neurological shifts seen in epilepsy. Triggered by stressors and cytokines like TNF-α and IL-1β, activated microglia and neurons secrete IL-6, which then engages the JAK/STAT3 signaling pathway. This activation precipitates a triple threat of pathological changes: it disrupts synapses by ramping up glutamate release, reshapes brain structure through gliosis and impaired neurogenesis, and compromises the blood-brain barrier via CCL2. Together, these mechanisms transform a localized inflammatory response into a broader state of network hyperexcitability and cognitive decline
